Regulon: glmS regulon
Species: Chloroflexus sp. Y-400-fl
Database: RegPrecise 3
Biological process: Amino sugar metabolism
Effector: Glucosamine-6-phosphate
Regulator family: RF00234
Regulog: glmS - Chloroflexia
Regulator type: RNA regulatory element
Size: 1 genes in 1 operons
Method: comparative genomics reconstruction; positions are relative to the first gene's start codon

Regulated operons:
Operon glmS
  Element: TCTGCTTTGAAGCGC... at -351 (score 19.4)
  glmS (Chy400_0502): Glucosamine--fructose-6-phosphate aminotransferase [isomerizing] (EC 2.6.1.16)
